MNXR116509: beta-glucosidase

Reaction: 4-methylumbelliferyl beta-D-glucoside (MNXM10225) + H2O (WATER) = D-glucose (MNXM1364061) + 4-methylumbelliferone (MNXM3866)
Mass and charge balanced.
Compounds:
- 4-methylumbelliferyl beta-D-glucoside (MNXM10225; chebi:91117), C16H18O8, charge 0, SMILES CC1=CC(=O)OC2=C1C=CC(O[C@@H]1O[C@H](CO)[C@@H](O)[C@H](O)[C@H]1O)=C2
- H2O (WATER; mnx:WATER), H2O, charge 0, SMILES [H]O[H]
- D-glucose (MNXM1364061; chebi:4167), C6H12O6, charge 0, SMILES OC[C@H]1OC(O)[C@H](O)[C@@H](O)[C@@H]1O
- 4-methylumbelliferone (MNXM3866; chebi:17224), C10H8O3, charge 0, SMILES CC1=CC(=O)OC2=C1C=CC(O)=C2
EC numbers: 3.2.1.21 (beta-glucosidase)

The same reaction in each source database:
- MetaCyc RXN-10769: 4-methylumbelliferyl glucoside + H2O => 4-methylumbelliferone + D-glucopyranose
- ModelSEED rxn46049: H2O + 4-methylumbelliferyl glucoside = D-Glucose + Hymecromone
